Pathway: heme O biosynthesis
Organism: Brucella melitensis biotype 2 (strain ATCC 23457)

Class: Porphyrin-containing compound metabolism

Sub-pathway: heme O from protoheme
Step 1 of 1: Protoheme IX farnesyltransferase, gene ctaB (BMEA_A0505), UniProt C0RHH6, EC 2.5.1.141
  heme b + (2E,6E)-farnesyl diphosphate + H2O = Fe(II)-heme o + diphosphate [RHEA:28070]
  Location: Cell inner membrane; Multi-pass membrane protein
  Function: Converts heme B (protoheme IX) to heme O by substitution of the vinyl group on carbon 2 of heme B porphyrin ring with a hydroxyethyl farnesyl side group.
  Evidence for the pathway: by sequence model
